MNXR97019: Cystathionine beta synthase

Reaction: L-homocysteine (MNXM123) + L-serine (MNXM737787) = L,L-cystathionine (MNXM319) + H2O (WATER)
Mass and charge balanced.
EC numbers: 4.2.1.22 (cystathionine beta-synthase)

The same reaction in each source database:
- BiGG CYSTS (Cystathionine beta synthase): L-Cystathionine + H2O H2O = L-Homocysteine + L-Serine
- KEGG R01290 (L-serine hydro-lyase (adding homocysteine; L-cystathionine-forming)): L-Serine + L-Homocysteine <=> L-Cystathionine + H2O
- MetaCyc CYSTATHIONINE-BETA-SYNTHASE-RXN: L-serine + L-homocysteine <=> L-cystathionine + H2O
- Rhea 10112: L-homocysteine + L-serine = L,L-cystathionine + H2O
- SABIO-RK 1505: L-Serine + L-Homocysteine = H2O + L-Cystathionine
- ModelSEED rxn15167 (L-serine hydro-lyase (adding homocysteine; L-cystathionine-forming); L-cystathionine-forming); L-serine hydro-lyase (adding homocysteine; L-serine hydro-lyase (adding homocysteine); L-serine hydro-lyase (adding homocysteine, L-cystathionine-forming); R01290; beta-thionase; cystathionine beta-synthase; cysteine synthase; methylcysteine synthase; serine sulfhydrase; serine sulfhydrylase): L-Serine + Homocysteine = H2O + L-Cystathionine
- ModelSEED rxn30635 (CYSTATHIONINE-BETA-SYNTHASE-RXN; L-cystathionine-forming); L-serine hydro-lyase (adding homocysteine; L-serine hydro-lyase (adding homocysteine); L-serine hydro-lyase (adding homocysteine, L-cystathionine-forming); beta-thionase; cystathionine beta-synthase; cysteine synthase; methylcysteine synthase; reac_251; serine sulfhydrase; serine sulfhydrylase): L-Serine + Homocysteine = H2O + L-Cystathionine
- VMH CYSTS: L-serine + L-homocysteine => Water + L-cystathionine
